# HMGN3 (high mobility group nucleosomal binding domain 3)

Organism: Homo sapiens
Source: CollecTRI2
Regulator class: DNA-binding transcription factor
Content: signed links from curated resources and from text mining of abstracts (ExTRI2); counts in brackets are statements of an increase or a decrease

Activated targets (3):
- SLC6A9 (solute carrier family 6 member 9): ExTRI2; PMID 22150271, 15082770
- GCG (glucagon): ExTRI2; PMID 19885867
- PRL (prolactin): ExTRI2 (2 up, 0 down); PMID 26112184

Repressed targets (2):
- CDH1 (cadherin 1): ExTRI2; PMID 35635715
- TJAP1 (tight junction associated protein 1): ExTRI2; PMID 35635715

Targets with no sign in the literature, given a positive sign by the database's default rules (2):
- HAND2 (heart and neural crest derivatives expressed 2): ExTRI2; PMID 26112184
- SLC2A2 (solute carrier family 2 member 2): ExTRI2; PMID 19651901
